Organism: Homo sapiens
Source: CellChatDB v2

Ligand -> receptor pairs (+ joins subunits):
1. GHRH -> VIPR1 (secreted signaling; PMID 10655511)
2. GHRH -> VIPR2 (secreted signaling; PMID 10655511)
3. GHRH -> GHSR (secreted signaling; PMID 19088192)
4. GHRH -> GHRHR (secreted signaling; PMID 26917260)

Ligand-side genes: GHRH (Somatoliberin)
Receptor genes: GHRHR (Growth hormone-releasing hormone receptor); GHSR (Growth hormone secretagogue receptor type 1); VIPR1 (Vasoactive intestinal polypeptide receptor 1); VIPR2 (Vasoactive intestinal polypeptide receptor 2)

Signalling family: GHRH signalling